Curated chemical-gene interactions, Comparative Toxicogenomics Database (part 18 of 20)
Organism: Mus musculus

- [Air Pollutants results in increased abundance of [Ozone co-treated with the compound]] which results in decreased expression of STAT5B mRNA (PMID 34911549)
- [Air Pollutants results in increased abundance of [Ozone co-treated with the compound]] which results in decreased expression of STC1 mRNA (PMID 34911549)
- [Air Pollutants results in increased abundance of [Ozone co-treated with the compound]] which results in increased expression of STEAP1 mRNA (PMID 34911549)
- [Air Pollutants results in increased abundance of [Ozone co-treated with the compound]] which results in increased expression of STEAP2 mRNA (PMID 34911549)
- [Air Pollutants results in increased abundance of the compound] which results in increased expression of STEAP2 mRNA (PMID 34911549)
- [Air Pollutants results in increased abundance of [Ozone co-treated with the compound]] which results in decreased expression of STEAP3 mRNA (PMID 34911549)
- [Air Pollutants results in increased abundance of [Ozone co-treated with the compound]] which results in increased expression of STFA2L1 mRNA (PMID 34911549)
- [Air Pollutants results in increased abundance of the compound] which results in increased expression of STFA2L1 mRNA (PMID 34911549)
- [Air Pollutants results in increased abundance of [Ozone co-treated with the compound]] which results in increased expression of STIL mRNA (PMID 34911549)
- [Air Pollutants results in increased abundance of [Ozone co-treated with the compound]] which results in decreased expression of STIMATE mRNA (PMID 34911549)
- [Air Pollutants results in increased abundance of [Ozone co-treated with the compound]] which results in decreased expression of STK10 mRNA (PMID 34911549)
- the compound inhibits the reaction [Bleomycin results in increased expression of STK11 protein] (PMID 31302203)
- [Air Pollutants results in increased abundance of [Ozone co-treated with the compound]] which results in decreased expression of STK17B mRNA (PMID 34911549)
- [Air Pollutants results in increased abundance of the compound] which results in increased expression of STK17B mRNA (PMID 34911549)
- [Air Pollutants results in increased abundance of [Ozone co-treated with the compound]] which results in increased expression of STMN1 mRNA (PMID 34911549)
- [Air Pollutants results in increased abundance of [Ozone co-treated with the compound]] which results in decreased expression of STMN2 mRNA (PMID 34911549)
- [Air Pollutants results in increased abundance of [Ozone co-treated with the compound]] which results in increased expression of STN1 mRNA (PMID 34911549)
- [Air Pollutants results in increased abundance of [Ozone co-treated with the compound]] which results in decreased expression of STON1 mRNA (PMID 34911549)
- [Air Pollutants results in increased abundance of [Ozone co-treated with the compound]] which results in increased expression of STPG1 mRNA (PMID 34911549)
- [Air Pollutants results in increased abundance of [Ozone co-treated with the compound]] which results in increased expression of STRBP mRNA (PMID 34911549)
- [Air Pollutants results in increased abundance of the compound] which results in increased expression of STX11 mRNA (PMID 34911549)
- [Air Pollutants results in increased abundance of [Ozone co-treated with the compound]] which results in decreased expression of STX1A mRNA (PMID 34911549)
- [Air Pollutants results in increased abundance of [Ozone co-treated with the compound]] which results in decreased expression of STX5A mRNA (PMID 34911549)
- [Air Pollutants results in increased abundance of [Ozone co-treated with the compound]] which results in decreased expression of STXBP1 mRNA (PMID 34911549)
- [Air Pollutants results in increased abundance of [Ozone co-treated with the compound]] which results in increased expression of STYXL1 mRNA (PMID 34911549)
- [the compound results in increased abundance of Particulate Matter] which results in decreased expression of SUCLG2 mRNA (PMID 37981204)
- [Air Pollutants results in increased abundance of [Ozone co-treated with the compound]] which results in decreased expression of SUFU mRNA (PMID 34911549)
- [Air Pollutants results in increased abundance of [Ozone co-treated with the compound]] which affects the expression of SULT1A1 mRNA (PMID 34911549)
- [Air Pollutants results in increased abundance of [Ozone co-treated with the compound]] which results in decreased expression of SULT5A1 mRNA (PMID 34911549)
- [Air Pollutants results in increased abundance of the compound] which results in decreased expression of SUMF2 mRNA (PMID 34911549)
- [Air Pollutants results in increased abundance of [Ozone co-treated with the compound]] which results in increased expression of SUV39H1 mRNA (PMID 34911549)
- [Air Pollutants results in increased abundance of the compound] which results in decreased expression of SUV39H1 mRNA (PMID 34911549)
- [Air Pollutants results in increased abundance of [Ozone co-treated with the compound]] which results in increased expression of SUV39H2 mRNA (PMID 34911549)
- [Air Pollutants results in increased abundance of [Ozone co-treated with the compound]] which results in decreased expression of SVEP1 mRNA (PMID 34911549)
- [Air Pollutants results in increased abundance of [Ozone co-treated with the compound]] which results in decreased expression of SWAP70 mRNA (PMID 34911549)
- [Air Pollutants results in increased abundance of [Ozone co-treated with the compound]] which results in increased expression of SWI5 mRNA (PMID 34911549)
- [Air Pollutants results in increased abundance of [Ozone co-treated with the compound]] which results in increased expression of SYCE2 mRNA (PMID 34911549)
- [Air Pollutants results in increased abundance of [Ozone co-treated with the compound]] which results in decreased expression of SYDE1 mRNA (PMID 34911549)
- [Air Pollutants results in increased abundance of [Ozone co-treated with the compound]] which results in decreased expression of SYK mRNA (PMID 34911549)
- [Air Pollutants results in increased abundance of [Ozone co-treated with the compound]] which results in decreased expression of SYNE1 mRNA (PMID 34911549)
- [the compound results in increased abundance of Particulate Matter] which results in increased expression of SYNE1 mRNA (PMID 37981204)
- [Air Pollutants results in increased abundance of [Ozone co-treated with the compound]] which results in increased expression of SYNE4 mRNA (PMID 34911549)
- [Air Pollutants results in increased abundance of [Ozone co-treated with the compound]] which results in decreased expression of SYNM mRNA (PMID 34911549)
- [Air Pollutants results in increased abundance of [Ozone co-treated with the compound]] which results in increased expression of SYT12 mRNA (PMID 34911549)
- [Air Pollutants results in increased abundance of [Ozone co-treated with the compound]] which results in increased expression of SYT2 mRNA (PMID 34911549)
- [Air Pollutants results in increased abundance of [Ozone co-treated with the compound]] which results in increased expression of SYT8 mRNA (PMID 34911549)
- [Air Pollutants results in increased abundance of [Ozone co-treated with the compound]] which results in increased expression of SYTL1 mRNA (PMID 34911549)
- [Air Pollutants results in increased abundance of [Ozone co-treated with the compound]] which results in decreased expression of TACC1 mRNA (PMID 34911549)
- [Air Pollutants results in increased abundance of [Ozone co-treated with the compound]] which results in increased expression of TACC3 mRNA (PMID 34911549)
- [Air Pollutants results in increased abundance of [Ozone co-treated with the compound]] which results in increased expression of TACSTD2 mRNA (PMID 34911549)
- [Air Pollutants results in increased abundance of [Ozone co-treated with the compound]] which results in increased expression of TAF10 mRNA (PMID 34911549)
- [Air Pollutants results in increased abundance of [Ozone co-treated with the compound]] which results in increased expression of TAF9 mRNA (PMID 34911549)
- [Air Pollutants results in increased abundance of [Ozone co-treated with the compound]] which results in increased expression of TAFA5 mRNA (PMID 34911549)
- [Air Pollutants results in increased abundance of [Ozone co-treated with the compound]] which results in decreased expression of TAGAP mRNA (PMID 34911549)
- [Air Pollutants results in increased abundance of [Ozone co-treated with the compound]] which results in decreased expression of TAL1 mRNA (PMID 34911549)
- [Air Pollutants results in increased abundance of [Ozone co-treated with the compound]] which results in decreased expression of TAOK2 mRNA (PMID 34911549)
- [Air Pollutants results in increased abundance of [Ozone co-treated with the compound]] which results in decreased expression of TAP1 mRNA (PMID 34911549)
- [Air Pollutants results in increased abundance of the compound] which results in increased expression of TAPT1 mRNA (PMID 34911549)
- [Air Pollutants results in increased abundance of [Ozone co-treated with the compound]] which results in decreased expression of TAT mRNA (PMID 34911549)
- [Air Pollutants results in increased abundance of the compound] which results in decreased expression of TBC1D10A mRNA (PMID 34911549)
- [Air Pollutants results in increased abundance of [Ozone co-treated with the compound]] which results in increased expression of TBC1D2 mRNA (PMID 34911549)
- [Air Pollutants results in increased abundance of [Ozone co-treated with the compound]] which results in decreased expression of TBC1D30 mRNA (PMID 34911549)
- [Air Pollutants results in increased abundance of [Ozone co-treated with the compound]] which results in increased expression of TBC1D31 mRNA (PMID 34911549)
- [Air Pollutants results in increased abundance of [Ozone co-treated with the compound]] which results in increased expression of TBC1D7 mRNA (PMID 34911549)
- [Air Pollutants results in increased abundance of [Ozone co-treated with the compound]] which results in decreased expression of TBKBP1 mRNA (PMID 34911549)
- [Air Pollutants results in increased abundance of [Ozone co-treated with the compound]] which results in increased expression of TBL2 mRNA (PMID 34911549)
- [Air Pollutants results in increased abundance of [Ozone co-treated with the compound]] which results in decreased expression of TBX2 mRNA (PMID 34911549)
- [Air Pollutants results in increased abundance of [Ozone co-treated with the compound]] which results in decreased expression of TBX21 mRNA (PMID 34911549)
- [Air Pollutants results in increased abundance of [Ozone co-treated with the compound]] which results in decreased expression of TBX3 mRNA (PMID 34911549)
- [Air Pollutants results in increased abundance of [Ozone co-treated with the compound]] which results in decreased expression of TBX4 mRNA (PMID 34911549)
- [Air Pollutants results in increased abundance of [Ozone co-treated with the compound]] which results in decreased expression of TBX5 mRNA (PMID 34911549)
- [Air Pollutants results in increased abundance of [Ozone co-treated with the compound]] which results in increased expression of TC2N mRNA (PMID 34911549)
- [Air Pollutants results in increased abundance of [Ozone co-treated with the compound]] which results in increased expression of TCEAL9 mRNA (PMID 34911549)
- [Air Pollutants results in increased abundance of [Ozone co-treated with the compound]] which results in increased expression of TCF19 mRNA (PMID 34911549)
- [Air Pollutants results in increased abundance of [Ozone co-treated with the compound]] which results in decreased expression of TCF21 mRNA (PMID 34911549)
- [Air Pollutants results in increased abundance of [Ozone co-treated with the compound]] which results in decreased expression of TCF23 mRNA (PMID 34911549)
- [Air Pollutants results in increased abundance of [Ozone co-treated with the compound]] which results in decreased expression of TCF7 mRNA (PMID 34911549)
- [Air Pollutants results in increased abundance of [Ozone co-treated with the compound]] which results in decreased expression of TCIM mRNA (PMID 34911549)
- [Air Pollutants results in increased abundance of [Ozone co-treated with the compound]] which results in decreased expression of TCN2 mRNA (PMID 34911549)
- [Air Pollutants results in increased abundance of [Ozone co-treated with the compound]] which results in increased expression of TCP1 mRNA (PMID 34911549)
- [Air Pollutants results in increased abundance of [Ozone co-treated with the compound]] which results in decreased expression of TDRP mRNA (PMID 34911549)
- [Air Pollutants results in increased abundance of [Ozone co-treated with the compound]] which results in decreased expression of TEC mRNA (PMID 34911549)
- [Air Pollutants results in increased abundance of [Ozone co-treated with the compound]] which results in decreased expression of TECPR1 mRNA (PMID 34911549)
- [Air Pollutants results in increased abundance of [Ozone co-treated with the compound]] which results in increased expression of TEDC1 mRNA (PMID 34911549)
- [Air Pollutants results in increased abundance of [Ozone co-treated with the compound]] which results in decreased expression of TEK mRNA (PMID 34911549)
- [Air Pollutants results in increased abundance of [Ozone co-treated with the compound]] which results in increased expression of TEKT1 mRNA (PMID 34911549)
- [Air Pollutants results in increased abundance of [Ozone co-treated with the compound]] which results in increased expression of TEKT4 mRNA (PMID 34911549)
- [Air Pollutants results in increased abundance of [Ozone co-treated with the compound]] which results in decreased expression of TENT5A mRNA (PMID 34911549)
- [Air Pollutants results in increased abundance of [Ozone co-treated with the compound]] which results in decreased expression of TENT5C mRNA (PMID 34911549)
- [Air Pollutants results in increased abundance of the compound] which results in increased expression of TENT5C mRNA (PMID 34911549)
- [Air Pollutants results in increased abundance of [Ozone co-treated with the compound]] which results in increased expression of TES mRNA (PMID 34911549)
- [Air Pollutants results in increased abundance of [Ozone co-treated with the compound]] which results in increased expression of TESMIN mRNA (PMID 34911549)
- [Air Pollutants results in increased abundance of [Ozone co-treated with the compound]] which results in decreased expression of TESPA1 mRNA (PMID 34911549)
- [Air Pollutants results in increased abundance of [Ozone co-treated with the compound]] which results in decreased expression of TET1 mRNA (PMID 34911549)
- [Air Pollutants results in increased abundance of [Ozone co-treated with the compound]] which results in increased expression of TEX15 mRNA (PMID 34911549)
- [Air Pollutants results in increased abundance of [Ozone co-treated with the compound]] which results in increased expression of TEX30 mRNA (PMID 34911549)
- [Air Pollutants results in increased abundance of [Ozone co-treated with the compound]] which results in decreased expression of TFCP2L1 mRNA (PMID 34911549)
- [Air Pollutants results in increased abundance of [Ozone co-treated with the compound]] which results in decreased expression of TFPI mRNA (PMID 34911549)
- [Air Pollutants results in increased abundance of [Ozone co-treated with the compound]] which results in increased expression of TFPI2 mRNA (PMID 34911549)
- [Air Pollutants results in increased abundance of [Ozone co-treated with the compound]] which results in decreased expression of TFPT mRNA (PMID 34911549)
- [Air Pollutants results in increased abundance of [Ozone co-treated with the compound]] which results in increased expression of TFRC mRNA (PMID 34911549)
- Y 27632 inhibits the reaction [the compound results in increased expression of TGFB1 protein] (PMID 33792148)
- [Air Pollutants results in increased abundance of [Ozone co-treated with the compound]] which results in increased expression of TGFBI mRNA (PMID 34911549)
- [Air Pollutants results in increased abundance of the compound] which results in increased expression of TGFBI mRNA (PMID 34911549)
- [Air Pollutants results in increased abundance of [Ozone co-treated with the compound]] which results in decreased expression of TGFBR3 mRNA (PMID 34911549)
- [Air Pollutants results in increased abundance of [Ozone co-treated with the compound]] which results in increased expression of TGIF1 mRNA (PMID 34911549)
- [Air Pollutants results in increased abundance of [Ozone co-treated with the compound]] which results in increased expression of TGM1 mRNA (PMID 34911549)
- [Air Pollutants results in increased abundance of [Ozone co-treated with the compound]] which results in increased expression of TGTP1 mRNA (PMID 34911549)
- [Air Pollutants results in increased abundance of [Ozone co-treated with the compound]] which results in decreased expression of TGTP2 mRNA (PMID 34911549)
- [Air Pollutants results in increased abundance of [Ozone co-treated with the compound]] which results in decreased expression of THAP3 mRNA (PMID 34911549)
- [Air Pollutants results in increased abundance of [Ozone co-treated with the compound]] which results in decreased expression of THBD mRNA (PMID 34911549)
- [Air Pollutants results in increased abundance of [Ozone co-treated with the compound]] which results in increased expression of THBS1 mRNA (PMID 34911549)
- [Air Pollutants results in increased abundance of [Ozone co-treated with the compound]] which results in decreased expression of THEMIS mRNA (PMID 34911549)
- [Air Pollutants results in increased abundance of [Ozone co-treated with the compound]] which results in decreased expression of THEMIS2 mRNA (PMID 34911549)
- [Air Pollutants results in increased abundance of the compound] which results in increased expression of THEMIS2 mRNA (PMID 34911549)
- [Air Pollutants results in increased abundance of [Ozone co-treated with the compound]] which results in increased expression of THOC7 mRNA (PMID 34911549)
- [Air Pollutants results in increased abundance of [Ozone co-treated with the compound]] which results in increased expression of THOP1 mRNA (PMID 34911549)
- [Air Pollutants results in increased abundance of [Ozone co-treated with the compound]] which results in decreased expression of THRA mRNA (PMID 34911549)
- [Air Pollutants results in increased abundance of [Ozone co-treated with the compound]] which results in decreased expression of THRB mRNA (PMID 34911549)
- [Air Pollutants results in increased abundance of [Ozone co-treated with the compound]] which results in decreased expression of THRSP mRNA (PMID 34911549)
- [Air Pollutants results in increased abundance of [Ozone co-treated with the compound]] which results in decreased expression of THSD1 mRNA (PMID 34911549)
- [Air Pollutants results in increased abundance of [Ozone co-treated with the compound]] which results in decreased expression of THUMPD2 mRNA (PMID 34911549)
- [Air Pollutants results in increased abundance of [Ozone co-treated with the compound]] which results in decreased expression of THY1 mRNA (PMID 34911549)
- [Air Pollutants results in increased abundance of [Ozone co-treated with the compound]] which results in increased expression of THYN1 mRNA (PMID 34911549)
- [Air Pollutants results in increased abundance of [Ozone co-treated with the compound]] which results in increased expression of TICRR mRNA (PMID 34911549)
- [Air Pollutants results in increased abundance of [Ozone co-treated with the compound]] which results in decreased expression of TIE1 mRNA (PMID 34911549)
- [Air Pollutants results in increased abundance of [Ozone co-treated with the compound]] which results in increased expression of TIMELESS mRNA (PMID 34911549)
- [Air Pollutants results in increased abundance of [Ozone co-treated with the compound]] which results in increased expression of TIMM10 mRNA (PMID 34911549)
- [Air Pollutants results in increased abundance of the compound] which results in decreased expression of TIMM10B mRNA (PMID 34911549)
- [Air Pollutants results in increased abundance of [Ozone co-treated with the compound]] which results in increased expression of TIMM8A1 mRNA (PMID 34911549)
- [Air Pollutants results in increased abundance of [Ozone co-treated with the compound]] which results in increased expression of TIMM9 mRNA (PMID 34911549)
- [Air Pollutants results in increased abundance of [Ozone co-treated with the compound]] which results in increased expression of TIMP1 mRNA (PMID 34911549)
- [Air Pollutants results in increased abundance of [Ozone co-treated with the compound]] which results in decreased expression of TINAG mRNA (PMID 34911549)
- [Air Pollutants results in increased abundance of [Ozone co-treated with the compound]] which affects the expression of TINAGL1 mRNA (PMID 34911549)
- [Air Pollutants results in increased abundance of [Ozone co-treated with the compound]] which results in increased expression of TINF2 mRNA (PMID 34911549)
- [Air Pollutants results in increased abundance of [Ozone co-treated with the compound]] which results in increased expression of TIPIN mRNA (PMID 34911549)
- [Air Pollutants results in increased abundance of [Ozone co-treated with the compound]] which results in increased expression of TK1 mRNA (PMID 34911549)
- [Air Pollutants results in increased abundance of [Ozone co-treated with the compound]] which results in increased expression of TLCD4 mRNA (PMID 34911549)
- [Air Pollutants results in increased abundance of [Ozone co-treated with the compound]] which results in decreased expression of TLCD5 mRNA (PMID 34911549)
- [Air Pollutants results in increased abundance of [Ozone co-treated with the compound]] which results in decreased expression of TLR12 mRNA (PMID 34911549)
- [Air Pollutants results in increased abundance of the compound] which results in increased expression of TLR13 mRNA (PMID 34911549)
- [Air Pollutants results in increased abundance of [Ozone co-treated with the compound]] which results in increased expression of TLR2 mRNA (PMID 34911549)
- [Air Pollutants results in increased abundance of [Ozone co-treated with the compound]] which results in decreased expression of TLR7 mRNA (PMID 34911549)
- [Air Pollutants results in increased abundance of [Ozone co-treated with the compound]] which results in decreased expression of TLR8 mRNA (PMID 34911549)
- [Air Pollutants results in increased abundance of the compound] which results in increased expression of TLR8 mRNA (PMID 34911549)
- [Air Pollutants results in increased abundance of [Ozone co-treated with the compound]] which results in decreased expression of TLR9 mRNA (PMID 34911549)
- [Air Pollutants results in increased abundance of [Ozone co-treated with the compound]] which results in decreased expression of TM6SF1 mRNA (PMID 34911549)
- [Air Pollutants results in increased abundance of [Ozone co-treated with the compound]] which results in increased expression of TMC3 mRNA (PMID 34911549)
- [Air Pollutants results in increased abundance of [Ozone co-treated with the compound]] which results in increased expression of TMC4 mRNA (PMID 34911549)
- [Air Pollutants results in increased abundance of [Ozone co-treated with the compound]] which results in increased expression of TMC7 mRNA (PMID 34911549)
- [Air Pollutants results in increased abundance of [Ozone co-treated with the compound]] which results in decreased expression of TMCC2 mRNA (PMID 34911549)
- [Air Pollutants results in increased abundance of [Ozone co-treated with the compound]] which results in decreased expression of TMCC3 mRNA (PMID 34911549)
- [Air Pollutants results in increased abundance of [Ozone co-treated with the compound]] which results in decreased expression of TMEFF1 mRNA (PMID 34911549)
- [Air Pollutants results in increased abundance of [Ozone co-treated with the compound]] which results in decreased expression of TMEFF2 mRNA (PMID 34911549)
- [Air Pollutants results in increased abundance of [Ozone co-treated with the compound]] which results in decreased expression of TMEM100 mRNA (PMID 34911549)
- [Air Pollutants results in increased abundance of the compound] which results in increased expression of TMEM106B mRNA (PMID 34911549)
- [Air Pollutants results in increased abundance of [Ozone co-treated with the compound]] which results in increased expression of TMEM107 mRNA (PMID 34911549)
- [Air Pollutants results in increased abundance of [Ozone co-treated with the compound]] which results in decreased expression of TMEM119 mRNA (PMID 34911549)
- [Air Pollutants results in increased abundance of [Ozone co-treated with the compound]] which results in decreased expression of TMEM121B mRNA (PMID 34911549)
- [Air Pollutants results in increased abundance of [Ozone co-treated with the compound]] which results in increased expression of TMEM125 mRNA (PMID 34911549)
- [Air Pollutants results in increased abundance of [Ozone co-treated with the compound]] which results in increased expression of TMEM132A mRNA (PMID 34911549)
- [Air Pollutants results in increased abundance of [Ozone co-treated with the compound]] which results in decreased expression of TMEM132C mRNA (PMID 34911549)
- [Air Pollutants results in increased abundance of [Ozone co-treated with the compound]] which results in decreased expression of TMEM132D mRNA (PMID 34911549)
- [Air Pollutants results in increased abundance of [Ozone co-treated with the compound]] which results in increased expression of TMEM139 mRNA (PMID 34911549)
- [Air Pollutants results in increased abundance of [Ozone co-treated with the compound]] which results in decreased expression of TMEM140 mRNA (PMID 34911549)
- [Air Pollutants results in increased abundance of [Ozone co-treated with the compound]] which results in increased expression of TMEM14C mRNA (PMID 34911549)
- [Air Pollutants results in increased abundance of the compound] which results in increased expression of TMEM154 mRNA (PMID 34911549)
- [Air Pollutants results in increased abundance of [Ozone co-treated with the compound]] which results in increased expression of TMEM176A mRNA (PMID 34911549)
- [Air Pollutants results in increased abundance of [Ozone co-treated with the compound]] which results in decreased expression of TMEM204 mRNA (PMID 34911549)
- [Air Pollutants results in increased abundance of [Ozone co-treated with the compound]] which results in increased expression of TMEM213 mRNA (PMID 34911549)
- [Air Pollutants results in increased abundance of [Ozone co-treated with the compound]] which results in decreased expression of TMEM221 mRNA (PMID 34911549)
- [Air Pollutants results in increased abundance of [Ozone co-treated with the compound]] which results in increased expression of TMEM231 mRNA (PMID 34911549)
- [Air Pollutants results in increased abundance of [Ozone co-treated with the compound]] which results in increased expression of TMEM238 mRNA (PMID 34911549)
- [Air Pollutants results in increased abundance of [Ozone co-treated with the compound]] which results in increased expression of TMEM256 mRNA (PMID 34911549)
- [Air Pollutants results in increased abundance of [Ozone co-treated with the compound]] which results in increased expression of TMEM268 mRNA (PMID 34911549)
- [Air Pollutants results in increased abundance of [Ozone co-treated with the compound]] which results in decreased expression of TMEM278 mRNA (PMID 34911549)
- [Air Pollutants results in increased abundance of [Ozone co-treated with the compound]] which results in increased expression of TMEM30B mRNA (PMID 34911549)
- [Air Pollutants results in increased abundance of [Ozone co-treated with the compound]] which results in increased expression of TMEM37 mRNA (PMID 34911549)
- [Air Pollutants results in increased abundance of [Ozone co-treated with the compound]] which results in decreased expression of TMEM44 mRNA (PMID 34911549)
- [Air Pollutants results in increased abundance of [Ozone co-treated with the compound]] which results in decreased expression of TMEM45B mRNA (PMID 34911549)
- [Air Pollutants results in increased abundance of [Ozone co-treated with the compound]] which results in decreased expression of TMEM47 mRNA (PMID 34911549)
- [Air Pollutants results in increased abundance of [Ozone co-treated with the compound]] which results in increased expression of TMEM53 mRNA (PMID 34911549)
- [Air Pollutants results in increased abundance of [Ozone co-treated with the compound]] which results in increased expression of TMEM54 mRNA (PMID 34911549)
- [Air Pollutants results in increased abundance of [Ozone co-treated with the compound]] which results in increased expression of TMEM67 mRNA (PMID 34911549)
- [Air Pollutants results in increased abundance of [Ozone co-treated with the compound]] which results in decreased expression of TMEM71 mRNA (PMID 34911549)
- [Air Pollutants results in increased abundance of [Ozone co-treated with the compound]] which results in decreased expression of TMEM8B mRNA (PMID 34911549)
- [Air Pollutants results in increased abundance of [Ozone co-treated with the compound]] which results in decreased expression of TMOD1 mRNA (PMID 34911549)
- [Air Pollutants results in increased abundance of [Ozone co-treated with the compound]] which results in decreased expression of TMOD2 mRNA (PMID 34911549)
- [Air Pollutants results in increased abundance of [Ozone co-treated with the compound]] which results in increased expression of TMPRSS4 mRNA (PMID 34911549)
- [Air Pollutants results in increased abundance of [Ozone co-treated with the compound]] which results in increased expression of TMSB4X mRNA (PMID 34911549)

Compound: Soot (MeSH D053260)
